Pathway figure: Possible mechanism of normal stromal cell transitions in CAFs and transition of CAFs subtypes with formation of CAF aggressive phenotypes
Paper: S100A4/FSP1: A Prognostic Marker and a Promising Target for Antitumor Therapy. Maria Bogachek, et al. Int J Mol Sci. 2025 Oct;26(19). PMC12524625, F5
Possible Homo sapiens genes, matched automatically to the figure's text: S100A4, FAP, CAV1, TLR4

Caption: Possible mechanism of normal stromal cell transitions in CAFs and transition of CAFs subtypes with formation of CAF aggressive phenotypes. S100A4 resistance possibly supports the transition of normal stromal cells to the CAF-S2 subtype, while S100A4-sensitive stromal cells transit to the CAF-S3 subtype. CAF-S3 may transit to aggressive CAF phenotypes through the activation of RAGE downstream pathways supporting ECM remodeling and metastasis development. The mechanism (symbol “?”) of CAF—mediated development of drug resistance and transition of normal stromal cells to the CAF-S2 subtype remains the subject of further study
